Text mining of the figure suggests these Homo sapiens genes: ACE2, TLR1, TLR3, TLR4, TLR5, TLR6, TLR8, TLR9, TLR2, TLR7, TLR10, MYD88, NFKB1, NFKB2, REL, RELA, RELB

Caption: Proposed molecular mechanisms involved in the effects of statins in coronavirus disease 2019. SARS-CoV-2, the causal agent of coronavirus disease 2019, enters the cell by binding to ACE2. Once in the cell, SARS-CoV-2 causes ACE2 down-regulation, thus reducing its protective effects mediated through conversion of angiotensin II to angiotensin [, , , , , , ]. Statins upregulate ACE2. Coronaviruses are also known to induce a pro-inflammatory host response via the activation of the TLR–MYD88–NF-κB pathway, which is inhibited by statins. Finally, statins may also reduce viral entry by depleting cholesterol content in cell membrane, but this effect remains controversial.ACE2-angiotensin-converting enzyme 2; MYD88-myeloid differentiation factor 88; NF-κB- nuclear factor kappa light chain enhancer of activated B cells; SARS-CoV-2- Severe Acute Respiratory Syndrome-Coronavirus-2; TLR- Toll-like receptor.
Paper: Statins and SARS-CoV-2 disease: Current concepts and possible benefits. Madhu Mary Minz, et al. Diabetes Metab Syndr. 2020 November-December;14(6):2063-2067. PMC7582042, F1
Pathway figure: Proposed molecular mechanisms involved in the effects of statins in coronavirus disease 2019
